Organism: Rattus norvegicus
Source: miRTarBase
Content: experimentally tested microRNA to target interactions; genes are those of the organism named

Repressed targets with strong evidence (5):
- Pax3 (paired box 3): Luciferase reporter assay (site TATAACGACGGACCGTTTTGTAAGG, CTCTCCGTCTTGTGTTTATGTAAGG); PMID 21730146
- Igf1 (insulin-like growth factor 1): Luciferase reporter assay, qRT-PCR (site AAAUACACAAGUAAACAUUCCG, CCCUGCCCUUUCUUAACAUUCU); PMID 19245789
- Bdnf (brain-derived neurotrophic factor): Luciferase reporter assay, qRT-PCR (site UCUGCAUUACAUUCCUCGAUA); ELISA, Luciferase reporter assay, qRT-PCR, Western blot; PMID 24672003, 28130187
- Hif1a (hypoxia inducible factor 1 subunit alpha): Luciferase reporter assay (site CATTCC, GAATGG); PMID 23628900
- Tppp (tubulin polymerization promoting protein): Immunoblot, Immunocytochemistry, Luciferase reporter assay, Microarray, qRT-PCR (site CAUUGCACUUCAUUACAUUCCU); PMID 19606501

microRNA: rno-miR-206-3p
